# PLEKHA3, pleckstrin homology domain containing, family A (phosphoinositide binding specific) member 3 (Macaca mulatta)

Lipid-related gene in the LIPID MAPS Proteome Database (LMP014628). Gene ID 703417. UniProt F6WME3.

Alternate names: pleckstrin homology domain containing, family A (phosphoinositide binding specific) member 3;
Map Location: chromosome:12
Similarity: Contains 1 PH domain.
GO function: 1-phosphatidylinositol binding (IEA)
GO component: Golgi apparatus (IEA)
Domains: Pleckstrin homology domain; Pleckstrin homology-like domain